ModelSEED biochemistry: EC 3.2.1 (part 1 of 6)

843 reactions.

rxn01953 | N-acetyl-D-mannosamine N-acetylmannosaminohydrolase | H2O + UDP-N-acetyl-D-mannosamine => UDP + H+ + N-Acetyl-D-mannosamine | EC 3.2.1.-, 5.1.3.14; dG'0 -4.8 +/- 0.5 kcal/mol (eQuilibrator); KEGG R02707
rxn02581 | Galactosylglycerol galactohydrolase | H2O + Galactosylglycerol <=> Glycerol + Galactose | EC 3.2.1.-; dG'0 -0.5 +/- 0.6 kcal/mol (eQuilibrator); KEGG R03616
rxn07692 | R07902 | H2O + (+)-7-Isojasmonic acid CoA => CoA + H+ + (+)-7-Isojasmonic acid | EC 3.2.1.-; dG'0 -7.0 +/- 0.4 kcal/mol (eQuilibrator); KEGG R07902
rxn15141 | Raffinose galactohydrolase | H2O + Melitose <=> Sucrose + alpha-D-Galactose | EC 3.2.1.-, 3.2.1.22; KEGG R01103, R06070; MetaCyc RXN-11502
rxn15907 | 4-(beta-D-glucosyloxy)benzoate glucohydrolase | D-Glucose + 4-Hydroxybenzoate => H2O + 4-(beta-D-Glucosyloxy)benzoate | EC 3.2.1.-; dG'0 -13.8 +/- 0.4 kcal/mol (eQuilibrator); KEGG R09039
rxn15908 | 4-(beta-D-glucosyloxy)benzoate glucohydrolase | 4-Hydroxybenzoate + beta-D-Glucose => H2O + 4-(beta-D-Glucosyloxy)benzoate | EC 3.2.1.-; dG'0 -13.9 +/- 0.4 kcal/mol (eQuilibrator); KEGG R09039
rxn15909 | 4-(beta-D-glucosyloxy)benzoate glucohydrolase | 4-Hydroxybenzoate + alpha-D-Glucose => H2O + 4-(beta-D-Glucosyloxy)benzoate | EC 3.2.1.-; dG'0 -13.9 +/- 0.4 kcal/mol (eQuilibrator); KEGG R09039
rxn17760 | 3-KETOGLUCOSIDASE-RXN.c | H2O + 3-Ketosucrose => D-Fructose + 3-dehydro-alpha-D-glucose | EC 3.2.1.-; dG'0 -6.2 +/- 0.6 kcal/mol (eQuilibrator); MetaCyc 3-KETOGLUCOSIDASE-RXN
rxn17939 | Beta-apiosyl-beta-glucosidase | H2O + 7-beta-D-apiofuranosyl-(1->6)-beta-D-glucopyranosyloxy) isoflavonoid <=> H+ + beta-D-apiofuranosyl-(1->6)-D-glucose + dalnigrein | EC 3.2.1.-, 3.2.1.161; MetaCyc 3.2.1.161-RXN
rxn17983 | glycogen alpha-1,6-glucanohydrolase | H2O => Maltose | EC 3.2.1.-, 3.2.1.2, 3.2.1.68; dG'0 -131.4 +/- 1.8 kcal/mol (dGPredictor); MetaCyc 3.2.1.68-RXN; also called debranching enzyme; glycogen 6-alpha-D-glucanohydrolase; isoamylase; not balanced as written (MI:C:12/H:20/O:10)
rxn19770 | GDP-mannose mannosyl hydrolase | H2O + GDP-mannose => GDP + H+ + MANNOSE | EC 3.2.1.-; MetaCyc GDPMANMANHYDRO-RXN
rxn21938 | RXN-11554.c | GlcA-n-6-O-sulfoGlcNS <=> Short-Heparan-Fragments | EC 3.2.1.-; MetaCyc RXN-11554; not balanced as written (MI:C:2/H:2/O:1)
rxn22513 | maltodextrinase | H2O + H+ + Maltodextrins <=> Maltose + alpha-D-Glucose | EC 3.2.1.-; MetaCyc RXN-12188; not balanced as written (MI:R:-1|CI:-1)
rxn22515 | alpha-amylase | H2O + Starch <=> Maltose + D-Glucose + Maltodextrins | EC 3.2.1.-; MetaCyc RXN-12190; not balanced as written (CPDFORMERROR)
rxn22516 | alpha-amylase | H2O + Starch <=> Maltose + D-Glucose + Maltodextrins | EC 3.2.1.-; MetaCyc RXN-12190; not balanced as written (CPDFORMERROR); obsolete duplicate of rxn22515
rxn22629 | levan hydrolase | H2O + Levan <=> Sucrose + D-Fructose | EC 3.2.1.-; MetaCyc RXN-12220; not balanced as written (MI:C:-6/H:-9/O:-5/R:-1)
rxn22646 | GDP-2,4-diacetamido-2,4,6-trideoxy-alpha-D-glucopyranose hydrolase/2-epimerase | H2O + GDP-2,4-diacetamido-2,4,6-trideoxy-alpha-D-glucopyranose => GDP + H+ + 2,4-diacetamido-2,4,6-trideoxy-D-mannopyranose | EC 3.2.1.-; dG'0 -5.1 +/- 0.6 kcal/mol (eQuilibrator); MetaCyc RXN-12236; Rhea 46316, 46317, 46318, 46319
rxn22739 | RXN-12278.c | H2O + CPD-13198 <=> Maltose + Amylopectin | EC 3.2.1.-; MetaCyc RXN-12278; not balanced as written (CPDFORMERROR)
rxn22740 | RXN-12278.d | H2O + CPD-13198 <=> Maltose + Amylopectin | EC 3.2.1.-; MetaCyc RXN-12278; not balanced as written (CPDFORMERROR); obsolete duplicate of rxn22739
rxn22741 | RXN-12279.c | H2O + CPD-13198 <=> Maltose + Branched-Unphos-Amylopectin-Tails | EC 3.2.1.-; MetaCyc RXN-12279; not balanced as written (CPDFORMERROR)
rxn22742 | RXN-12279.d | H2O + CPD-13198 <=> Maltose + Branched-Unphos-Amylopectin-Tails | EC 3.2.1.-; MetaCyc RXN-12279; not balanced as written (CPDFORMERROR); obsolete duplicate of rxn22741
rxn22747 | 4-beta-D-glucan cellobiohydrolase | beta-Cellobiose => H2O + Cellotetraose | EC 3.2.1.-; MetaCyc RXN-12289; also called cellulose 1,4-beta-cellobiosidase (reducing end); not balanced as written (MI:C:-12/H:-22/O:-11)
rxn22748 | endoglucanase (cellotetraose forming) | H2O + CELLULOSE <=> Cellotetraose | EC 3.2.1.-; MetaCyc RXN-12290; not balanced as written (MI:O:1/R:-2)
rxn22754 | [(1->6)-alpha-D-xylo]-(1->4)-beta-D-glucan glucanohydrolase | H2O + Xyloglucan <=> Xyloglucan-tetraose | EC 3.2.1.-; MetaCyc RXN-12294; also called xyloglucan-specific endo-beta-1,4-glucanase (cellotetraose-forming); not balanced as written (MI:O:-1/R:-2)
rxn22768 | RXN-12309.c | H2O => Chitobiose | EC 3.2.1.-; MetaCyc RXN-12309; not balanced as written (MI:C:16/H:26/N:2/O:10)
rxn22769 | RXN-12309.w | H2O => Chitobiose | EC 3.2.1.-; MetaCyc RXN-12309; not balanced as written (MI:C:16/H:26/N:2/O:10); obsolete duplicate of rxn22768
rxn22843 | RXN-12384.d | H2O => Maltose | EC 3.2.1.-, 3.2.1.2, 3.2.1.68; dG'0 -131.4 +/- 1.8 kcal/mol (dGPredictor); MetaCyc 3.2.1.68-RXN; also called debranching enzyme; glycogen 6-alpha-D-glucanohydrolase; glycogen alpha-1,6-glucanohydrolase; isoamylase; not balanced as written (MI:C:12/H:20/O:10); obsolete duplicate of rxn17983
rxn22903 | neo-carratetraose 4-O-monosulfate beta-hydrolase | H2O + neocarratetraose 4-O-sulfate <=> 3,6-anhydro-alpha-D-galactopyranosyl-(1->3)-4-O-sulfo-D-galactose + neocarrabiose | EC 3.2.1.-; MetaCyc RXN-12435
rxn22972 | rutinase | Quercetin + Rutinose => H2O + H+ + Rutin | EC 3.2.1.-; MetaCyc RXN-12530
rxn22973 | rutinase | Quercetin + Rutinose => H2O + H+ + Rutin | EC 3.2.1.-; MetaCyc RXN-12530; obsolete duplicate of rxn22972
rxn22987 | 2-acetamido-4-O-(2-amino-2-deoxy-beta-D-glucopyranosyl)-2-deoxy-D-glucose exo-beta-D-glucosaminidase | H2O + 2-acetamido-4-O-(2-amino-2-deoxy-beta-D-glucopyranosyl)-2-deoxy-D-glucose => N-Acetyl-D-glucosamine + GLUM | EC 3.2.1.-; dG'0 -3.5 +/- 0.6 kcal/mol (eQuilibrator); MetaCyc RXN-12544; Rhea 62164, 62165, 62166, 62167
rxn22996 | N,N'-diacetylchitobiose synthase | H2O + CHITIN <=> Chitobiose | EC 3.2.1.-; MetaCyc RXN-12554; not balanced as written (MI:C:-16/H:-26/N:-2/O:-11/R:-2)
rxn22997 | N,N'-diacetylchitobiose synthase | H2O + CHITIN <=> Chitobiose | EC 3.2.1.-; MetaCyc RXN-12554; not balanced as written (MI:C:-16/H:-26/N:-2/O:-11/R:-2); obsolete duplicate of rxn22996
rxn23060 | chitobiase | H2O + beta-D-glucosaminyl-(1->4)-beta-D-glucosamine-6-phosphate <=> GLUM + D-Glucosamine phosphate | EC 3.2.1.-; MetaCyc RXN-12629
rxn23250 | glucosyl-oleandomycin glucohydrolase | H2O + glucosyl-oleandomycin <=> beta-D-Glucose + Romicil | EC 3.2.1.-; dG'0 -3.1 +/- 0.5 kcal/mol (eQuilibrator); MetaCyc RXN-12920
rxn23251 | glucosyl-oleandomycin glucohydrolase | H2O + glucosyl-oleandomycin <=> beta-D-Glucose + Romicil | EC 3.2.1.-; dG'0 -3.1 +/- 0.5 kcal/mol (eQuilibrator); MetaCyc RXN-12920; obsolete duplicate of rxn23250
rxn23411 | DIBOA glucoside beta-D-glucosidase | H2O + (2R)-4-hydroxy-3-oxo-3,4-dihydro-2H-1,4-benzoxazin-2-yl beta-D-glucopyranoside <=> beta-D-Glucose + DIBOA | EC 3.2.1.-; dG'0 -3.1 +/- 0.5 kcal/mol (eQuilibrator); MetaCyc RXN-13137
rxn23751 | RXN-1863.c | H2O + 6G,6-kestotetraose => D-Fructose + 6G-kestotriose | EC 3.2.1.-; dG'0 -4.6 +/- 0.6 kcal/mol (eQuilibrator); MetaCyc RXN-1863
rxn23752 | RXN-1863.v | H2O + 6G,6-kestotetraose => D-Fructose + 6G-kestotriose | EC 3.2.1.-; dG'0 -4.6 +/- 0.6 kcal/mol (eQuilibrator); MetaCyc RXN-1863; obsolete duplicate of rxn23751
rxn24244 | DIMBOA glucoside beta-D-glucosidase | H2O + (2R)-4-hydroxy-7-methoxy-3-oxo-3,4-dihydro-2H-1,4-benzoxazin-2-yl beta-D-glucopyranoside <=> beta-D-Glucose + DIMBOA | EC 3.2.1.-; MetaCyc RXN-7082
rxn25406 | RXN-9162.c | H2O + dalcochinin glucoside <=> 12-dihydroamorphigenin + D-Glucose | EC 3.2.1.-; MetaCyc RXN-9162
rxn25407 | RXN-9163.c | H2O + dalpatein 7-O-beta-D-apiofuranosyl-(1->6)-beta-D-glucopyranoside <=> H+ + beta-D-apiofuranosyl-(1->6)-D-glucose + 6,2'-dimethoxy-4',5'-methylenedioxyisoflavone | EC 3.2.1.-; MetaCyc RXN-9163; also called isoflavonoid-7-O-beta-D-apiosylglucopyranoside glucosidase
rxn25680 | RXN-9588.c | H2O + Dhurrin <=> beta-D-Glucose + (S)-4-Hydroxymandelonitrile | EC 3.2.1.-; dG'0 -2.6 +/- 0.4 kcal/mol (eQuilibrator); KEGG R10035; MetaCyc RXN-9588
rxn26132 | RXN0-5190.c | CPD0-1174 <=> CPD0-1175 + CPD0-1176 | EC 3.2.1.-; MetaCyc RXN0-5190; not balanced as written (MI:C:5/H:8/P:-1/R:1|CI:2)
rxn26133 | RXN0-5190.e | CPD0-1174 <=> CPD0-1175 + CPD0-1176 | EC 3.2.1.-; MetaCyc RXN0-5190; not balanced as written (MI:C:5/H:8/P:-1/R:1|CI:2); obsolete duplicate of rxn26132, rxn26134
rxn26134 | RXN0-5190.p | CPD0-1174 <=> CPD0-1175 + CPD0-1176 | EC 3.2.1.-; MetaCyc RXN0-5190; not balanced as written (MI:C:5/H:8/P:-1/R:1|CI:2); obsolete duplicate of rxn26132, rxn26133
rxn26312 | RXN0-5363.c | LACT <=> allolactose | EC 3.2.1.-, 5.4.1.-; dG'0 -2.3 +/- 0.7 kcal/mol (eQuilibrator); MetaCyc RXN0-5363
rxn26332 | RXN0-5395.c | H2O + Nigerose <=> 2 alpha-D-Glucose | EC 3.2.1.-; dG'0 -3.1 +/- 0.5 kcal/mol (eQuilibrator); MetaCyc RXN0-5395
rxn26730 | RXN3DJ-64.c | H2O + UDPglucuronate <=> UDP + H+ + GLUCURONATE | EC 3.2.1.-; dG'0 -1.6 +/- 0.6 kcal/mol (eQuilibrator); MetaCyc RXN3DJ-64
rxn30585 | 3.2.1.68-RXN | H2O + 2 Dextran <=> Maltose | EC 3.2.1.68-; not balanced as written (MI:C:-12/H:-20/O:-10/R:-4)
rxn30884 | RXN-7082 | H2O + (2R)-4-hydroxy-7-methoxy-3-oxo-3,4-dihydro-2H-1,4-benzoxazin-2-yl beta-D-glucopyranoside <=> beta-D-Glucose + DIMBOA | EC 3.2.1.-; MetaCyc RXN-7082; also called DIMBOA glucoside beta-D-glucosidase; obsolete duplicate of rxn24244
rxn35676 | 3-KETOGLUCOSIDASE-RXN.c.metaexp.BETA-D-FRUCTOSE | H2O + 3-Ketosucrose => 3-dehydro-alpha-D-glucose + beta-D-Fructose | EC 3.2.1.-; dG'0 -5.6 +/- 0.6 kcal/mol (eQuilibrator); MetaCyc 3-KETOGLUCOSIDASE-RXN
rxn37234 | RXN-1863.c.metaexp.BETA-D-FRUCTOSE | H2O + 6G,6-kestotetraose => 6G-kestotriose + beta-D-Fructose | EC 3.2.1.-; dG'0 -4.1 +/- 0.6 kcal/mol (eQuilibrator); MetaCyc RXN-1863
rxn37235 | RXN-1863.v.metaexp.BETA-D-FRUCTOSE | H2O + 6G,6-kestotetraose => 6G-kestotriose + beta-D-Fructose | EC 3.2.1.-; dG'0 -4.1 +/- 0.6 kcal/mol (eQuilibrator); MetaCyc RXN-1863; obsolete duplicate of rxn37234
rxn38342 | RXN-11502.d | H2O + Melitose <=> Sucrose + alpha-D-Galactose | EC 3.2.1.-, 3.2.1.22; KEGG R01103, R06070; MetaCyc RXN-11502; also called Raffinose galactohydrolase; obsolete duplicate of rxn15141
rxn40603 | chitobiase | H2O + CPD-15993 <=> GLUM + D-Glucosamine phosphate | EC 3.2.1.-; MetaCyc RXN-12629
rxn42503 | unnamed reaction | H2O + 2-(alpha-D-glucopyranosyl)glycerol => D-Glucose + Glycerol | EC 3.2.1.M9; dG'0 -3.7 +/- 0.7 kcal/mol (eQuilibrator); MetaCyc RXN-18769
rxn42895 | unnamed reaction | H2O + Man9GlcNAc2-proteins <=> beta-D-Mannose + Man8GlcNAc2-protein-A123B13 | EC 3.2.1.as; MetaCyc RXN-18909
rxn43240 | unnamed reaction | 5 H2O + Galactofuranosemannans <=> 5 D-galactofuransoe + Aspergilus-galactomannan-core | EC 3.2.1.M10; MetaCyc RXN-18817
rxn44570 | unnamed reaction | H2O + Man8GlcNAc2-protein-A123B13 <=> beta-D-Mannose + Man7GlcNAc2-protein-A123B3 | EC 3.2.1.at; MetaCyc RXN-18916
rxn44954 | unnamed reaction | H2O + 2-O-(alpha-D-Glucopyranosyl)-D-glycerate <=> D-Glucose + Glycerate | EC 3.2.1.au; dG'0 -2.0 +/- 0.5 kcal/mol (eQuilibrator); MetaCyc RXN-14901; Rhea 32059, 32060, 32061, 32062
rxn45883 | unnamed reaction | H2O + alpha-Mannosylglycerate <=> Glycerate + alpha-D-Mannose | EC 3.2.1.M20; dG'0 -1.9 +/- 0.4 kcal/mol (eQuilibrator); MetaCyc RXN-14900
rxn47889 | unnamed reaction | H2O <=> beta-1-4-Galactan | EC 3.2.1.M19; MetaCyc RXN-19763; not balanced as written (MI:C:36/H:58/O:30/R:2)
rxn06093 | 1,4-alpha-D-Glucan glucanohydrolase | H2O <=> Dextrin | EC 3.2.1.1; KEGG R02108; not balanced as written (MI:C:12/H:18/O:9/R:2)
rxn09952 | alpha-amylase | Starch <=> Dextrin | EC 3.2.1.1; BiGG AAMYL; also called alpha-amylase, AMY3, putative / 1,4-alpha-D-glucan glucanohydrolase, putative
rxn15543 | 2,6-beta-D-Fructan fructanohydrolase | H2O <=> (nothing) | EC 3.2.1.1, 3.2.1.65; dG'0 56.7 +/- 0.0 kcal/mol (Group contribution); KEGG R05624, R06175, R06206, R06209; MetaCyc ALPHA-AMYL-RXN, RXN-14376; not balanced as written (MI:H:-2/O:-1)
rxn17890 | Taka-amylase A | H2O + Starch <=> Maltose + Glucose | EC 3.2.1.1; MetaCyc 3.2.1.1-RXN; also called 1,4-alpha-D-glucan glucanohydrolase; 4-alpha-D-glucan glucanohydrolase; alpha; alpha-amylase; not balanced as written (CPDFORMERROR)
rxn18011 | glucan 1,4-alpha-maltohexaosidase | H2O => Maltohexaose | EC 3.2.1.1, 3.2.1.98; also called 1,4-alpha-D-glucan maltohexaohydrolase; 4-alpha-D-glucan maltohexaohydrolase; exo-maltohexaohydrolase; not balanced as written (MI:C:36/H:60/O:30)
rxn19146 | Taka-amylase A | H2O => Maltopentaose | EC 3.2.1.1; MetaCyc ALPHA-AMYL-RXN; also called 1,4-alpha-D-glucan glucanohydrolase; 4-alpha-D-glucan glucanohydrolase; alpha; alpha-amylase; not balanced as written (MI:C:30/H:50/O:25)
rxn23742 | Taka-amylase A | H2O + Starch <=> Large-branched-glucans | EC 3.2.1.1; MetaCyc RXN-1823; also called 1,4-alpha-D-glucan glucanohydrolase; 4-alpha-D-glucan glucanohydrolase; alpha; alpha-amylase; not balanced as written (CPDFORMERROR)
rxn23744 | Taka-amylase A | H2O + Long-linear-glucans <=> Short-glucans | EC 3.2.1.1; MetaCyc RXN-1825; also called 1,4-alpha-D-glucan glucanohydrolase; 4-alpha-D-glucan glucanohydrolase; alpha; alpha-amylase; not balanced as written (CPDFORMERROR)
rxn26126 | RXN0-5181.p | H2O => Maltohexaose | EC 3.2.1.1, 3.2.1.98; also called 1,4-alpha-D-glucan maltohexaohydrolase; 4-alpha-D-glucan maltohexaohydrolase; exo-maltohexaohydrolase; glucan 1,4-alpha-maltohexaosidase; not balanced as written (MI:C:36/H:60/O:30); obsolete duplicate of rxn18011
rxn27704 | ALPHA-AMYL-RXN.d | H2O + 1-4-alpha-D-Glucan <=> Maltopentaose | EC 3.2.1.1; not balanced as written (MI:C:6/H:10/O:4/R:-2)
rxn28259 | RXN-1823.d | H2O + Starch <=> Large-branched-glucans | EC 3.2.1.1; MetaCyc RXN-1823; also called 1,4-alpha-D-glucan glucanohydrolase; 4-alpha-D-glucan glucanohydrolase; Taka-amylase A; alpha; not balanced as written (CPDFORMERROR); obsolete duplicate of rxn23742
rxn28261 | RXN-1825.d | H2O + Long-linear-glucans <=> Short-glucans | EC 3.2.1.1; MetaCyc RXN-1825; also called 1,4-alpha-D-glucan glucanohydrolase; 4-alpha-D-glucan glucanohydrolase; Taka-amylase A; alpha; not balanced as written (CPDFORMERROR); obsolete duplicate of rxn23744
rxn28669 | RXN0-5181.d | H2O + 1-4-alpha-D-Glucan <=> Maltohexaose | EC 3.2.1.1; not balanced as written (MI:C:12/H:20/O:9/R:-2)
rxn31228 | alpha-amylase, AMY3, putative / 1,4-alpha-D-glucan glucanohydrolase, putative | Starch <=> Dextrin | EC 3.2.1.1; BiGG AAMYL; also called alpha-amylase; obsolete duplicate of rxn09952
rxn06097 | 1,4-alpha-D-Glucan maltohydrolase | H2O + Starch <=> Maltose + Maltodextrin | EC 3.2.1.2; KEGG R02112; not balanced as written (MI:C:12/H:20/O:10)
rxn15299 | 1,4-alpha-D-Glucan maltohydrolase | H2O + Starch <=> alpha-Maltose + Maltodextrin | EC 3.2.1.2; KEGG R02112; also called R_1_4_alpha_D_Glucan_maltohydrolase; not balanced as written (MI:C:12/H:20/O:10)
rxn15300 | 1,4-alpha-D-Glucan maltohydrolase | H2O + Starch <=> Maltose + Maltodextrin | EC 3.2.1.2; KEGG R02112; not balanced as written (MI:C:12/H:20/O:10); obsolete duplicate of rxn06097
rxn15591 | R06159 | Dextrin <=> Maltose + Amylose | EC 3.2.1.2; KEGG R06159; not balanced as written (MI:C:6/H:12/O:6)
rxn23745 | beta-amylase | H2O => alpha-Maltose | EC 3.2.1.2; also called 1,4-alpha-D-glucan maltohydrolase; 4-alpha-D-glucan maltohydrolase; amylase, beta-amylase; beta; not balanced as written (MI:C:12/H:20/O:10)
rxn23746 | beta-amylase | H2O => alpha-Maltose | EC 3.2.1.2; also called 1,4-alpha-D-glucan maltohydrolase; 4-alpha-D-glucan maltohydrolase; amylase, beta-amylase; beta; not balanced as written (MI:C:12/H:20/O:10); obsolete duplicate of rxn23745, rxn38361
rxn31231 | [matodextrin has been excluded, C unbalanced]beta-amylase (BMY1) / 1,4-alpha-D-glucan maltohydrolase | H2O + Starch <=> alpha-Maltose | EC 3.2.1.2; not balanced as written (MI:R:-2)
rxn31427 | R_1_4_alpha_D_Glucan_maltohydrolase | H2O + Starch <=> alpha-Maltose + Maltodextrin | EC 3.2.1.2; KEGG R02112; also called 1,4-alpha-D-Glucan maltohydrolase; not balanced as written (MI:C:12/H:20/O:10); obsolete duplicate of rxn15299
rxn34305 | [matodextrin has been excluded, C unbalanced]beta-amylase (BMY1) / 1,4-alpha-D-glucan maltohydrolase | H2O + Starch <=> Maltose | EC 3.2.1.2; not balanced as written (MI:R:-2)
rxn38361 | RXN-1827.n | H2O => alpha-Maltose | EC 3.2.1.2; also called 1,4-alpha-D-glucan maltohydrolase; 4-alpha-D-glucan maltohydrolase; amylase, beta-amylase; beta; not balanced as written (MI:C:12/H:20/O:10); obsolete duplicate of rxn23745, rxn23746
rxn05807 | 1,3-beta-D-Glucan glucanohydrolase | H2O => D-Glucose | EC 3.2.1.3, 3.2.1.39, 3.2.1.59, 3.2.1.74, 3.2.1.84; dG'0 -68.0 +/- 1.5 kcal/mol (dGPredictor); KEGG R00308; also called 1,3-beta-Glucan glucohydrolase; not balanced as written (MI:C:6/H:10/O:5)
rxn15251 | 1,4-alpha-D-Glucan glucohydrolase | H2O => alpha-D-Glucose | EC 3.2.1.3, 3.2.1.58, 3.2.1.59; KEGG R01790, R01791, R03115; also called 1,3(1,3,1,4)-alpha-D-glucan 3-glucanohydrolase; 1,3-beta-glucan glucohydrolase; 3-alpha-D-glucan 3-glucanohydrolase; 3-beta-D-glucan glucohydrolase; not balanced as written (MI:C:6/H:10/O:5)
rxn17977 | beta-1,3-glucan exo-hydrolase | H2O => alpha-D-Glucose | EC 3.2.1.3, 3.2.1.58, 3.2.1.59; KEGG R01790, R01791, R03115; also called 1,3(1,3,1,4)-alpha-D-glucan 3-glucanohydrolase; 1,3-beta-glucan glucohydrolase; 1,4-alpha-D-Glucan glucohydrolase; 3-alpha-D-glucan 3-glucanohydrolase; not balanced as written (MI:C:6/H:10/O:5); obsolete duplicate of rxn15251
rxn25314 | Lysosomal alpha-glucosidase | H2O + CPD0-1027 <=> beta-D-Glucose | EC 3.2.1.3; MetaCyc RXN-9024; also called 1,4-alpha-D-glucan glucohydrolase; Amyloglucosidase; Exo-1,4-alpha-glucosidase; Glucan 1,4-alpha-glucosidase; not balanced as written (MI:C:-54/H:-90/O:-46/R:-2)
rxn25315 | Lysosomal alpha-glucosidase | H2O + CPD0-1027 <=> beta-D-Glucose | EC 3.2.1.3; MetaCyc RXN-9024; also called 1,4-alpha-D-glucan glucohydrolase; Amyloglucosidase; Exo-1,4-alpha-glucosidase; Glucan 1,4-alpha-glucosidase; not balanced as written (MI:C:-54/H:-90/O:-46/R:-2); obsolete duplicate of rxn25314, rxn38469
rxn38469 | Lysosomal alpha-glucosidase | H2O + CPD0-1027 <=> beta-D-Glucose | EC 3.2.1.3; MetaCyc RXN-9024; also called 1,4-alpha-D-glucan glucohydrolase; Amyloglucosidase; Exo-1,4-alpha-glucosidase; Glucan 1,4-alpha-glucosidase; not balanced as written (MI:C:-54/H:-90/O:-46/R:-2); obsolete duplicate of rxn25314, rxn25315
rxn06271 | 1,4-(1,3;1,4)-beta-D-Glucan 4-glucanohydrolase | H2O => CELB | EC 3.2.1.4, 3.2.1.91; dG'0 -132.7 +/- 1.7 kcal/mol (dGPredictor); KEGG R02886; also called 1,4-(1,3-1,4)-beta-D-Glucan 4-glucanohydrolase; not balanced as written (MI:C:12/H:20/O:10)
rxn15376 | 1,4-(1,3;1,4)-beta-D-Glucan 4-glucanohydrolase | H2O => alpha-Cellobiose | EC 3.2.1.4; KEGG R02886; not balanced as written (MI:C:12/H:20/O:10)
rxn15377 | 1,4-(1,3;1,4)-beta-D-Glucan 4-glucanohydrolase | H2O => beta-Cellobiose | EC 3.2.1.4; KEGG R02886; not balanced as written (MI:C:12/H:20/O:10)
rxn15597 | R06200 | H2O + 2 Cellulose <=> CELB | EC 3.2.1.4, 3.2.1.91; KEGG R06200; not balanced as written (MI:R:-4)
rxn23764 | cellulosin AP | CELLULOSE <=> Cellodextrins | EC 3.2.1.4; MetaCyc RXN-2043; also called 1,4-(1,3,1,4)-beta-D-glucan 4-glucanohydrolase; 4-beta-D-glucan 4-glucanohydrolase; 9.5 cellulase; alkali cellulase
rxn23765 | cellulosin AP | CELLULOSE <=> Cellodextrins | EC 3.2.1.4; MetaCyc RXN-2043; also called 1,4-(1,3,1,4)-beta-D-glucan 4-glucanohydrolase; 4-beta-D-glucan 4-glucanohydrolase; 9.5 cellulase; alkali cellulase; obsolete duplicate of rxn23764
rxn38364 | RXN-2043.n | H2O + Long-linear-glucans <=> 2 Short-glucans | EC 3.2.1.4; not balanced as written (CPDFORMERROR)
rxn41814 | unnamed reaction | H2O + CELLULOSE <=> 2 Cellodextrins | EC 3.2.1.4; MetaCyc RXN-2043; not balanced as written (MI:C:24/H:38/O:18/R:2)
rxn17978 | beta-1,3-1,4-glucanase | Beta-D-glucan-w-C-3-substitution <=> 2 Beta-D-Glucans | EC 3.2.1.6; MetaCyc 3.2.1.6-RXN; also called 1,3-(1,3,1,4)-beta-D-glucan 3(4)-glucanohydrolase; 3(or 4)-beta-D-glucan 3(4)-glucanohydrolase; beta-1,3-glucanase; endo-1,3(4)-beta-glucanase; not balanced as written (CPDFORMERROR)
rxn47228 | unnamed reaction | H2O + Beta-D-glucan-w-C-3-substitution <=> 2 Beta-D-Glucans | EC 3.2.1.6; MetaCyc 3.2.1.6-RXN; not balanced as written (CPDFORMERROR)
rxn17984 | indoinulinase | Inulin <=> D-Fructose + Fructooligosaccharides | EC 3.2.1.7; MetaCyc 3.2.1.7-RXN; also called 1-beta-D-fructan fructanohydrolase; 2,1-beta-D-fructan fructanohydrolase; endo-inulinase; exoinulinase; not balanced as written (CPDFORMERROR)
rxn44910 | unnamed reaction | H2O + Inulin <=> D-Fructose + Fructooligosaccharides | EC 3.2.1.7; MetaCyc 3.2.1.7-RXN; not balanced as written (CPDFORMERROR)
rxn17994 | endo-(1->4)-beta-xylan 4-xylanohydrolase | 1-4-beta-Xylan <=> 1-4-D-xylooligosaccharides | EC 3.2.1.8; MetaCyc 3.2.1.8-RXN; also called 1,4-beta-xylan xylanohydrolase; 4-beta-D-xylan xylanohydrolase; beta-1,4-xylan xylanohydrolase; beta-1,4-xylanase
rxn17995 | endo-(1->4)-beta-xylan 4-xylanohydrolase | 1-4-beta-Xylan <=> 1-4-D-xylooligosaccharides | EC 3.2.1.8; MetaCyc 3.2.1.8-RXN; also called 1,4-beta-xylan xylanohydrolase; 4-beta-D-xylan xylanohydrolase; beta-1,4-xylan xylanohydrolase; beta-1,4-xylanase; obsolete duplicate of rxn17994
rxn00575 | sucrose glucohydrolase | H2O + Sucrose => D-Glucose + D-Fructose | EC 3.2.1.10, 3.2.1.20, 3.2.1.48; dG'0 -6.6 +/- 1.6 kcal/mol (dGPredictor); KEGG R00801, R06087; BiGG SUC2, SUCH, SUCR, SUCRe; also called Invertase 2; alpha-D-Glucoside glucohydrolase; alpha-glucosidase; alpha-glucoside glucohydrolase
rxn01259 | Isomaltose 6-alpha-D-glucanohydrolase | H2O + Brachiose <=> 2 D-Glucose | EC 3.2.1.10; dG'0 -1.9 +/- 0.5 kcal/mol (openTECR); also called Maltodextrin glucosidase (isomaltose)
rxn07034 | rxn07034 | H2O => 2 D-Glucose | EC 3.2.1.10, 3.2.1.20, 3.2.1.28, 3.2.1.74; dG'0 -169.2 +/- 1.6 kcal/mol (dGPredictor); not balanced as written (MI:C:12/H:22/O:11)
rxn14329 | Isomaltose 6-alpha-D-glucanohydrolase | D-Glucose => H2O + Brachiose | EC 3.2.1.10; dG'0 -99.0 +/- 1.6 kcal/mol (dGPredictor); KEGG R01718; not balanced as written (MI:C:-6/H:-12/O:-6)
rxn15067 | sucrose glucohydrolase | H2O + Sucrose => D-Fructose + beta-D-Glucose | EC 3.2.1.10, 3.2.1.20; dG'0 -5.6 +/- 0.4 kcal/mol (eQuilibrator); KEGG R00801, R06087
rxn15068 | sucrose glucohydrolase | H2O + Sucrose => D-Fructose + alpha-D-Glucose | EC 3.2.1.10, 3.2.1.20, 3.2.1.26; dG'0 -5.6 +/- 0.4 kcal/mol (eQuilibrator); KEGG R00801, R06087; also called RXN-1461; sucrose alpha-glucohydrolase
rxn15233 | Isomaltose 6-alpha-D-glucanohydrolase | H2O + Brachiose <=> beta-D-Glucose + alpha-D-Glucose | EC 3.2.1.10; dG'0 -1.8 +/- 0.5 kcal/mol (openTECR); KEGG R01718
rxn15577 | R06080 | H2O + Brachiose <=> 2 alpha-D-Glucose | EC 3.2.1.10; dG'0 -1.8 +/- 0.5 kcal/mol (openTECR); KEGG R06080
rxn15596 | R06199 | H2O + Dextrin <=> alpha-D-Glucose | EC 3.2.1.10, 3.2.1.3; KEGG R06199; not balanced as written (MI:C:-6/H:-10/O:-5/R:-2)
rxn17891 | alpha-limit dextrinase | H2O + Brachiose <=> alpha-D-Glucose + D-Glucose | EC 3.2.1.10; dG'0 0.4 +/- 0.7 kcal/mol (eQuilibrator); MetaCyc 3.2.1.10-RXN; also called dextrin 6-glucanohydrolase; dextrin 6alpha-glucanohydrolase; exo-oligo-1,6-glucosidase; isomaltase
rxn30434 | sucrose hydrolyzing enxyme, extracellular | H2O + Sucrose => D-Glucose + D-Fructose | EC 3.2.1.10, 3.2.1.20, 3.2.1.48; dG'0 -6.6 +/- 1.6 kcal/mol (dGPredictor); KEGG R00801, R06087; BiGG SUC2, SUCH, SUCR, SUCRe; also called Invertase 2; alpha-D-Glucoside glucohydrolase; alpha-glucosidase; alpha-glucoside glucohydrolase; obsolete duplicate of rxn00575, rxn33104
rxn30792 | RXN-1461 | H2O + Sucrose => D-Fructose + alpha-D-Glucose | EC 3.2.1.10, 3.2.1.20, 3.2.1.26; dG'0 -5.6 +/- 0.4 kcal/mol (eQuilibrator); KEGG R00801, R06087; also called sucrose alpha-glucohydrolase; sucrose glucohydrolase; obsolete duplicate of rxn15068, rxn33485, rxn33488
rxn31315 | glucoamylase | 2 H2O + Dextrin <=> 2 alpha-D-Glucose | EC 3.2.1.10; also called isomaltase; not balanced as written (MI:R:-2)
rxn33104 | sucrose glucohydrolase | H2O + Sucrose => D-Glucose + D-Fructose | EC 3.2.1.10, 3.2.1.20, 3.2.1.48; dG'0 -6.6 +/- 1.6 kcal/mol (dGPredictor); KEGG R00801, R06087; BiGG SUC2, SUCH, SUCR, SUCRe; also called Invertase 2; alpha-D-Glucoside glucohydrolase; alpha-glucosidase; alpha-glucoside glucohydrolase; obsolete duplicate of rxn00575, rxn30434
rxn33485 | sucrose alpha-glucohydrolase | H2O + Sucrose => D-Fructose + alpha-D-Glucose | EC 3.2.1.10, 3.2.1.20, 3.2.1.26; dG'0 -5.6 +/- 0.4 kcal/mol (eQuilibrator); KEGG R00801, R06087; also called RXN-1461; sucrose glucohydrolase; obsolete duplicate of rxn15068, rxn30792, rxn33488
rxn33488 | sucrose alpha-glucohydrolase | H2O + Sucrose => D-Fructose + alpha-D-Glucose | EC 3.2.1.10, 3.2.1.20, 3.2.1.26; dG'0 -5.6 +/- 0.4 kcal/mol (eQuilibrator); KEGG R00801, R06087; also called RXN-1461; sucrose glucohydrolase; obsolete duplicate of rxn15068, rxn30792, rxn33485
rxn34303 | isomaltase | 2 H2O + Dextrin <=> 2 alpha-D-Glucose | EC 3.2.1.10; also called glucoamylase; not balanced as written (MI:R:-2); obsolete duplicate of rxn31315
rxn39310 | Isomaltose 6-alpha-D-glucanohydrolase | H2O + Brachiose <=> D-Glucose + alpha-D-Glucose | EC 3.2.1.10; dG'0 -1.8 +/- 0.5 kcal/mol (openTECR); KEGG R01718; MetaCyc 3.2.1.10-RXN; Rhea 68864, 68865, 68866, 68867
rxn17899 | DL 2 | H2O + DEXTRAN <=> Dextran-Fragments | EC 3.2.1.11; MetaCyc 3.2.1.11-RXN; also called 1,6-alpha-D-glucan 6-glucanohydrolase; 6-alpha-D-glucan 6-glucanohydrolase; alpha-D-1,6-glucan-6-glucanohydrolase; dextran hydrolase; not balanced as written (CPDFORMERROR)
rxn06152 | [1,4-(N-Acetyl-beta-D-glucosaminyl)]n glycanohydrolase | H2O <=> N-Acetyl-D-glucosaminide | EC 3.2.1.14; KEGG R02334; not balanced as written (MI:C:8/H:12/N:1/O:5/R:1)
rxn15160 | [1,4-(N-Acetyl-beta-D-glucosaminyl)]n glycanohydrolase | H2O => N-Acetyl-beta-D-glucosamine | EC 3.2.1.14; KEGG R01206; not balanced as written (MI:C:8/H:13/N:1/O:5)
rxn15578 | R06081 | H2O + Chitin <=> N-Acetyl-D-glucosamine | EC 3.2.1.14; KEGG R06081; not balanced as written (MI:R:-2)
rxn15579 | R06081 | H2O + Chitin <=> N-Acetyl-beta-D-glucosamine | EC 3.2.1.14; KEGG R06081; not balanced as written (MI:R:-2)
rxn15580 | R06082 | H2O + Chitin <=> H+ + N-Acetyl-D-glucosaminide | EC 3.2.1.14; KEGG R06082; not balanced as written (MI:R:-1|CI:1)
rxn17919 | poly[1,4-(N-acetyl-beta-D-glucosaminide)] glycanohydrolase | CHITIN <=> Chitodextrins | EC 3.2.1.14; MetaCyc 3.2.1.14-RXN; also called (1->4)-2-acetamido-2-deoxy-beta-D-glucan glycanohydrolase; 1,4-beta-poly-N-acetylglucosaminidase; beta-1,4-poly-N-acetyl glucosamidinase; chitinase
rxn17920 | poly[1,4-(N-acetyl-beta-D-glucosaminide)] glycanohydrolase | CHITIN <=> Chitodextrins | EC 3.2.1.14; MetaCyc 3.2.1.14-RXN; also called (1->4)-2-acetamido-2-deoxy-beta-D-glucan glycanohydrolase; 1,4-beta-poly-N-acetylglucosaminidase; beta-1,4-poly-N-acetyl glucosamidinase; chitinase; obsolete duplicate of rxn17919, rxn17921
rxn17921 | poly[1,4-(N-acetyl-beta-D-glucosaminide)] glycanohydrolase | CHITIN <=> Chitodextrins | EC 3.2.1.14; MetaCyc 3.2.1.14-RXN; also called (1->4)-2-acetamido-2-deoxy-beta-D-glucan glycanohydrolase; 1,4-beta-poly-N-acetylglucosaminidase; beta-1,4-poly-N-acetyl glucosamidinase; chitinase; obsolete duplicate of rxn17919, rxn17920
rxn23051 | N,N'-diacetylchitobiose synthase | H2O + Chitodextrins <=> Chitobiose | EC 3.2.1.14; MetaCyc RXN-12623; also called endolytic chitodextrinase; not balanced as written (MI:C:-16/H:-26/N:-2/O:-11/R:-2)
rxn23052 | N,N'-diacetylchitobiose synthase | H2O + Chitodextrins <=> Chitobiose | EC 3.2.1.14; MetaCyc RXN-12623; also called endolytic chitodextrinase; not balanced as written (MI:C:-16/H:-26/N:-2/O:-11/R:-2); obsolete duplicate of rxn23051
rxn23053 | endolytic chitodextrinase | H2O + Chitodextrins <=> chitotriose | EC 3.2.1.14; MetaCyc RXN-12624; also called chitotriose synthase; not balanced as written (MI:C:-8/H:-13/N:-1/O:-6/R:-2)
rxn23054 | endolytic chitodextrinase | H2O + Chitodextrins <=> chitotriose | EC 3.2.1.14; MetaCyc RXN-12624; also called chitotriose synthase; not balanced as written (MI:C:-8/H:-13/N:-1/O:-6/R:-2); obsolete duplicate of rxn23053
rxn44069 | unnamed reaction | H2O + CHITIN <=> 2 Chitodextrins | EC 3.2.1.14; MetaCyc 3.2.1.14-RXN; not balanced as written (MI:C:32/H:50/N:4/O:20/R:2)
rxn06064 | Poly(1,4-alpha-D-galacturonate) galacturonohydrolase | H2O => D-Galacturonate | EC 3.2.1.15, 3.2.1.67; KEGG R01982, R04320; MetaCyc GALACTURAN-14-ALPHA-GALACTURONIDASE-RXN; also called Poly(1,4-alpha-D-galacturonide) galacturonohydrolase; exo-D-galacturonanase; exo-D-galacturonase; exopoly-D-galacturonase; not balanced as written (MI:C:6/H:7/O:6|CI:-1)
rxn06156 | Poly(1,4-alpha-D-galacturonate) glycanohydrolase | H2O => Digalacturonate | EC 3.2.1.15, 3.2.1.82; KEGG R02360; MetaCyc 3.2.1.82-RXN; also called exo-poly-alpha-galacturonosidase; exopolygalacturanosidase; exopolygalacturonosidase; poly(1,4-alpha-D-galactosiduronate) digalacturonohydrolase; not balanced as written (MI:C:12/H:14/O:12|CI:-2)
rxn15292 | Poly(1,4-alpha-D-galacturonate) galacturonohydrolase | H2O => galacturonate | EC 3.2.1.15; KEGG R01982; not balanced as written (MI:C:6/H:7/O:6|CI:-1)
rxn15598 | R06201 | H2O + Pectate <=> D-Galacturonate | EC 3.2.1.15, 3.2.1.67; KEGG R06201; not balanced as written (MI:C:-12/H:-16/O:-13|CI:2)
rxn15599 | R06201 | H2O + Pectate <=> galacturonate | EC 3.2.1.15; KEGG R06201; not balanced as written (MI:C:-12/H:-16/O:-13|CI:2)
rxn17999 | exo-poly-alpha-galacturonosidase | H2O => Digalacturonate | EC 3.2.1.15, 3.2.1.82; KEGG R02360; MetaCyc 3.2.1.82-RXN; also called Poly(1,4-alpha-D-galacturonate) glycanohydrolase; exopolygalacturanosidase; exopolygalacturonosidase; poly(1,4-alpha-D-galactosiduronate) digalacturonohydrolase; not balanced as written (MI:C:12/H:14/O:12|CI:-2); obsolete duplicate of rxn06156
rxn23770 | pectolase | H2O <=> 1-4-alpha-D-galacturonosyl | EC 3.2.1.15; MetaCyc RXN-2103; also called (1->4)-alpha-D-galacturonan glycanohydrolase; endo-D-galacturonase; endo-polygalacturonase; endogalacturonase; not balanced as written (MI:C:18/H:19/O:16/R:2|CI:-3)
rxn23771 | pectolase | H2O <=> 1-4-alpha-D-galacturonosyl | EC 3.2.1.15; MetaCyc RXN-2103; also called (1->4)-alpha-D-galacturonan glycanohydrolase; endo-D-galacturonase; endo-polygalacturonase; endogalacturonase; not balanced as written (MI:C:18/H:19/O:16/R:2|CI:-3); obsolete duplicate of rxn23770, rxn38368, rxn38369
rxn31233 | polygalacturonase, putative / pectinase, putative | H2O => 4-(4-Deoxy-beta-D-gluc-4-enuronosyl)-D-galacturonate | EC 3.2.1.15; not balanced as written (MI:C:12/H:12/O:11|CI:-2)